Organism: Xenopus laevis (African clawed frog)

Sub-pathway: UMP from uridine
Step 1 of 1: Uridine-cytidine kinase 1-A, gene uck1-a, UniProt Q6PA79, EC 2.7.1.48
  uridine + ATP = UMP + ADP + H(+) [RHEA:16825]
  cytidine + ATP = CMP + ADP + H(+) [RHEA:24674]
  Function: Phosphorylates uridine and cytidine to uridine monophosphate and cytidine monophosphate. Does not phosphorylate deoxyribonucleosides or purine ribonucleosides. Can use ATP or GTP as a phosphate donor.
  Evidence for the pathway: by similarity
Step 1 of 1: Uridine-cytidine kinase 1-B, gene uck1-b, UniProt Q6GPD9, EC 2.7.1.48
  uridine + ATP = UMP + ADP + H(+) [RHEA:16825]
  cytidine + ATP = CMP + ADP + H(+) [RHEA:24674]
  Function: Phosphorylates uridine and cytidine to uridine monophosphate and cytidine monophosphate. Does not phosphorylate deoxyribonucleosides or purine ribonucleosides. Can use ATP or GTP as a phosphate donor.
  Evidence for the pathway: by similarity

Pathway: UMP biosynthesis via salvage pathway (pyrimidine metabolism) in Xenopus laevis (African clawed frog).
